ZNHIT1
Organism: Homo sapiens

Complexes listed under this subunit:
HT_DM_Cluster118: ZNHIT1, SNX3, CDC34, PIN1, UBE2R2, SNX12 [Compleat; PMID 22036573]